Possible mechanism of regulation of SIRT1 and AMPK pathway by CD38 inhibition
CD38 as a Regulator of Cellular NAD: A Novel Potential Pharmacological Target for Metabolic Conditions. Eduardo Nunes Chini. Curr Pharm Des. ;15(1):57-63. PMC2883294, F2

Candidate Mus musculus genes, from OCR of the figure and alias matching: Cd38, Sirt1, Acc
